A lipid-related gene of Homo sapiens (LIPID MAPS Proteome Database).

EC Number: 2.3.1.22
Summary: Dietary fat absorption from the small intestine is facilitated by acyl-CoA:monoacylglycerol transferase (MOGAT; EC 2.3.1.22) and acyl-CoA:diacylglycerol acyltransferase (DGAT; see MIM 604900) activities. MOGAT catalyzes the joining of monoacylglycerol and fatty acyl-CoAs to form diacylglycerol (Yen and Farese, 2003 [PubMed 12621063]).[supplied by OMIM, Mar 2008]
Biophysicochemical Properties: Kinetic parameters: KM=45 uM for sn-1-monooleoylglycerol ;
Catalytic Activity: Acyl-CoA + 2-acylglycerol = CoA + diacylglycerol.
Enzyme Regulation: Inhibited by oleic acid and sphingosine, while it is stimulated by phosphatidylcholine, phosphatidylserine and phosphatidic acid.
Function: Catalyzes the formation of diacylglycerol from 2- monoacylglycerol and fatty acyl-CoA. Has a preference toward monoacylglycerols containing unsaturated fatty acids in an order of C18:3 > C18:2 > C18:1 > C18:0. Plays a central role in absorption of dietary fat in the small intestine by catalyzing the resynthesis of triacylglycerol in enterocytes. May play a role in diet-induced obesity.
Pathway: Glycerolipid metabolism; triacylglycerol biosynthesis.
Similarity: Belongs to the diacylglycerol acyltransferase family.
Subcellular Location: Endoplasmic reticulum membrane ; Multi-pass membrane protein .
Tissue Specificity: Highly expressed in liver, small intestine, colon, stomach and kidney. {ECO
KEGG pathways: Fat digestion and absorption
GO function: 2-acylglycerol O-acyltransferase activity (IEA); acetyltransferase activity (IEA)
GO process: diacylglycerol biosynthetic process (IEA); glycerol metabolic process (IEA); intestinal absorption (IEA); triglyceride biosynthetic process (IEA)
GO component: endoplasmic reticulum (IDA); integral component of membrane (IEA)
Domains: Diacylglycerol acyltransferase

This is MOGAT2, monoacylglycerol O-acyltransferase 2 (Homo sapiens).